N-acetylmuramate degradation in Aliivibrio fischeri (strain MJ11) (Vibrio fischeri)

Class: Amino-sugar metabolism

Member: N-acetylmuramic acid 6-phosphate etherase, gene murQ (VFMJ11_1192), UniProt B5FDJ8, EC 4.2.1.126
  N-acetyl-D-muramate 6-phosphate + H2O = N-acetyl-D-glucosamine 6-phosphate + (R)-lactate [RHEA:26410]
  Evidence for the pathway: by sequence model
